Tricarboxylic acid cycle in Listeria monocytogenes serotype 4b (strain F2365)

Class: Carbohydrate metabolism

Sub-pathway: (S)-malate from fumarate
Step 1 of 1: Fumarate hydratase class II, gene fumC (LMOf2365_2258), UniProt Q71XE0, EC 4.2.1.2
  (S)-malate = fumarate + H2O [RHEA:12460]
  Location: Cytoplasm
  Function: Involved in the TCA cycle. Catalyzes the stereospecific interconversion of fumarate to L-malate.
  Evidence for the pathway: by sequence model
